MNXR178782: TRANS-RXNAVI-26433.ce.brachyexp.CPD0-1050_CPD0-1050

Reaction: octyl alpha-D-mannopyranoside [side 1] = octyl alpha-D-mannopyranoside [side 2]
Mass and charge balanced. Transport between compartments.

The same reaction in each source database:
- ModelSEED rxn29450 (TRANS-RXNAVI-26433.ce.brachyexp.CPD0-1050_CPD0-1050): Manp-alpha-octyl [outside] = Manp-alpha-octyl [inside]
